CceR (GapR) regulon
Jannaschia sp. CCS1, RegPrecise 3

Biological process: Central carbohydrate metabolism
Effector: 6-phosphogluconate
Regulator family: LacI
Regulator locus tag: Jann_0311
Regulog: CceR (GapR) - Rhodobacterales
Regulator type: Transcription factor
Size: 14 genes in 12 operons
Method: comparative genomics reconstruction; positions are relative to the first gene's start codon

Regulated operons:
- gapB. Site: CCCTGTTACCGCTAACACAC at -63 (score 5.4). Genes: gapB (Jann_1695): Glyceraldehyde-3-phosphate dehydrogenase (EC 1.2.1.13).
- scrK. Site: AAAGGTTACCGCTAACACGT at -40 (score 4.8). Genes: scrK (Jann_2674): Fructokinase (EC 2.7.1.4).
- tal. Site: TTCCGTTAGCGCTAACATGC at -71 (score 5.7). Genes: tal (Jann_1032): Transaldolase (EC 2.2.1.2).
- mdh. Site: GGGCGTTGGGGCTATCGGCC at -101 (score 4.1). Genes: mdh (Jann_0818): Malate dehydrogenase (EC 1.1.1.37).
- edd. Site: ACATGTTAGCGCTAACATGA at -55 (score 5.8). Genes: edd (Jann_1953): Phosphogluconate dehydratase (EC 4.2.1.12).
- zwf-pgl-pgi. Site: CGCTGTTAGCGCTAACGTGA at -37 (score 5.8). Genes: zwf (Jann_1969): Glucose-6-phosphate 1-dehydrogenase (EC 1.1.1.49); pgl (Jann_1970): 6-phosphogluconolactonase (EC 3.1.1.31), eukaryotic type; pgi (Jann_1971): Glucose-6-phosphate isomerase (EC 5.3.1.9).
- gapA. Sites: CCGTGTTAGCGCCACCACCC at -128 (score 4.9); CGATGTTTGCGCCACCGTTT at -109 (score 4.6); CACCGTTTCCGCTAACATGC at -97 (score 5.2). Genes: gapA (Jann_1698): Gllyceraldehyde-3-phosphate dehydrogenase (EC 1.2.1.13).
- pckA. Site: GTATGGTTGCGCTAACTGTG at -138 (score 4.9). Genes: pckA (Jann_0535): Phosphoenolpyruvate carboxykinase (EC 4.1.1.49).
- pykA. Site: GACTGATAGCGCAAACATCG at -80 (score 5.3). Genes: pykA (Jann_0447): Pyruvate kinase (EC 2.7.1.40).
- yedI. Sites: GCATGTTAGCGGAAACGGTG at -179 (score 5.2); AAACGGTGGCGCAAACATCG at -167 (score 4.6); GGGTGGTGGCGCTAACACGG at -148 (score 4.9). Genes: yedI (Jann_1699): conserved inner membrane protein.
- fba. Site: GCCTGATAGCGCAACCATGA at -80 (score 4.8). Genes: fba (Jann_1693): Fructose-bisphosphate aldolase class I (EC 4.1.2.13).
- eno. Site: GCCTGTTACCGCTAACGGAA at -84 (score 5.4). Genes: eno (Jann_1797): Enolase (EC 4.2.1.11).
